Curated chemical-gene interactions, Comparative Toxicogenomics Database
Organism: Rattus norvegicus

Interactions in context:
- the compound inhibits the reaction [Simvastatin results in increased activity of CASP3 protein] (PMID 15200425)
- the compound inhibits the reaction [Simvastatin results in decreased expression of CCNA2 protein] (PMID 26577051)
- the compound inhibits the reaction [Simvastatin results in decreased expression of CCNE1 protein] (PMID 26577051)
- the compound inhibits the reaction [Simvastatin results in decreased expression of CDK1 protein] (PMID 26577051)
- the compound inhibits the reaction [Simvastatin results in decreased expression of CDK2 protein] (PMID 26577051)
- the compound inhibits the reaction [Simvastatin results in decreased expression of CYP17A1 mRNA] (PMID 21918126)
- the compound inhibits the reaction [Simvastatin inhibits the reaction [IL1A results in decreased expression of NOS2 protein]] (PMID 15705589)
- the compound inhibits the reaction [Simvastatin inhibits the reaction [IL1A results in increased abundance of Nitric Oxide]] (PMID 15705589)
- the compound inhibits the reaction [Lovastatin results in increased expression of MBP mRNA] (PMID 20578043)
- the compound inhibits the reaction [Simvastatin inhibits the reaction [Smoke analog results in increased expression of MMP9]] (PMID 19299917)
- the compound inhibits the reaction [Simvastatin inhibits the reaction [Smoke analog results in increased expression of MMP9 mRNA]] (PMID 19299917)
- the compound inhibits the reaction [Simvastatin inhibits the reaction [Smoke analog results in increased secretion of MMP9 protein]] (PMID 19299917)
- the compound inhibits the reaction [Lovastatin results in increased expression of PLAT protein] (PMID 10412747)
- the compound inhibits the reaction [Lovastatin results in increased expression of PPARG mRNA] (PMID 20578043)
- the compound inhibits the reaction [Lovastatin results in increased expression of PTEN mRNA] (PMID 20578043)
- the compound inhibits the reaction [Lovastatin results in increased expression of SOX10 mRNA] (PMID 20578043)

Effects on cell and tissue processes:
- the compound inhibits the reaction [Lovastatin results in decreased apoptotic process], in Neurons, Cells, Cultured (PMID 19741129)
- the compound inhibits the reaction [Lovastatin results in decreased cell population proliferation], in Kidney Tubules, Proximal, Cells, Cultured (PMID 10412747)
- the compound inhibits the reaction [Lovastatin results in decreased cell population proliferation], in Kidney Tubules, Proximal (PMID 10412747)
- the compound inhibits the reaction [Simvastatin inhibits the reaction [EDN1 protein results in increased cell population proliferation]], in Basilar Artery, Muscle, Smooth, Vascular, Myocytes, Smooth Muscle, Cells, Cultured (PMID 20644009)
- the compound inhibits the reaction [Simvastatin results in decreased monoatomic ion transport], in Basilar Artery, Muscle, Smooth, Vascular, Myocytes, Smooth Muscle, Cells, Cultured (PMID 20644009)
- the compound inhibits the reaction [Simvastatin results in increased negative regulation of cell population proliferation], in Achilles Tendon, Cells (PMID 26577051)
- the compound inhibits the reaction [Simvastatin results in decreased regulation of monoatomic ion transmembrane transporter activity], in Basilar Artery, Muscle, Smooth, Vascular, Myocytes, Smooth Muscle, Cells, Cultured (PMID 20644009)

Compound: geranylgeranyl pyrophosphate (MeSH C002963)
